Cisapride
Cavia porcellus, Comparative Toxicogenomics Database, MeSH D020117

Cisapride results in decreased expression of protein:
- FCGR2B (PMID 10075867)

Cisapride results in decreased activity of protein:
- KCNH2 (PMID 14975710)
